Spectinomycin Drug Metabolism (SMP0130751, PW132419)

Organism: Homo sapiens
Category: Metabolite Pathway / Metabolic

Summary
Spectinomycin is a drug that is not metabolized by the human body as determined by current research and biotransformer analysis. Spectinomycin passes through the liver and is then excreted from the body mainly through the kidney.

Proteins
Solute carrier organic anion transporter family member 1B1 (SLCO1B1, Q9Y6L6)

Compounds and other labels in the diagram
Liver; Spectinomycin

References
PMID 29126136, PMID 10358072, PMID 10601278, PMID 10644574